Curated chemical-gene interactions, Comparative Toxicogenomics Database
Organism: Rattus norvegicus

The compound results in decreased expression of mRNA:
- Anxa5, Bax, Bcl2l1, Ccl21, Ccl3, Ccnd1, Cdkn1a, Chek2, Cygb, Cyp4a3, Egr1, Ephx2, Ercc2, Ercc4, Fmo5, Gpx6, Gsr, Gstm1, Gstm3, Hmox1, Hmox2, Hspa1a, Hspa1l, Igfbp6, Lta, Nfkb1, Pcna, Por, Ptgs2, Rad23a, Tnfrsf1a, Tp53, Tradd, UGT1A6, Ung, Xrcc1 (PMID 21914721)
- Gclc, Gstt1 (PMID 23065132)

The compound results in increased expression of mRNA:
- Ccnc, Ccng1, Ctsb, Cygb, Duox2, Epx, Fmo2, Gpx1, Gpx2, Gpx4, Gpx5, Gpx6, Gpx8, Hbz, Hspa4, Hspd1, Hspe1, Idh1, Il18, Ngb, Nox4, Prdx1, Prdx3, Prnp, Ptgs1, Ptgs2, Slc41a3, Sod1, Sod2, Tpo, Ucp3, Xpa (PMID 21914721)
- Cybb, Ncf1, Ncf4 (PMID 28283350)
- Gsr (PMID 23065132)
- Il6 (PMID 19782127)

The compound results in increased expression of protein:
- Gclc, Gclm, Gpx1, Gsr (PMID 23065132)
- Cybb, Itgam, Ncf1 (PMID 28283350)
- Ogg1 (PMID 23178243)

The compound results in increased phosphorylation of protein:
- Mapk1, Mapk3, Mapk8, Mapk9 (PMID 19782127)
- H2ax (PMID 23178243)

The compound affects the expression of mRNA:
- Gpx1, Gstm1, Gstp1 (PMID 23065132)

The compound results in increased secretion of protein:
- Il1a, Il1b, Il6 (PMID 19782127)

The compound analog results in increased expression of protein:
- Gja1, Panx1 (PMID 24932759)

The compound results in increased methylation of promoter:
- Cdkn2a (PMID 11872642)

The compound results in increased degradation of protein:
- Nfkbia (PMID 19782127)

The compound results in decreased expression of protein:
- Pcna (PMID 21914721)

Interactions in context:
- [the compound co-treated with Asbestos, Serpentine] results in increased activity of G6PD protein (PMID 9177657)
- 2-(2-amino-3-methoxyphenyl)-4H-1-benzopyran-4-one inhibits the reaction [the compound results in increased secretion of IL1A protein] (PMID 19782127)
- 4-(4-fluorophenyl)-2-(4-hydroxyphenyl)-5-(4-pyridyl)imidazole inhibits the reaction [the compound results in increased secretion of IL1A protein] (PMID 19782127)
- Curcumin inhibits the reaction [the compound results in increased secretion of IL1A protein] (PMID 19782127)
- pyrazolanthrone inhibits the reaction [the compound results in increased secretion of IL1A protein] (PMID 19782127)
- 2-(2-amino-3-methoxyphenyl)-4H-1-benzopyran-4-one inhibits the reaction [the compound results in increased secretion of IL1B protein] (PMID 19782127)
- 4-(4-fluorophenyl)-2-(4-hydroxyphenyl)-5-(4-pyridyl)imidazole inhibits the reaction [the compound results in increased secretion of IL1B protein] (PMID 19782127)
- Curcumin inhibits the reaction [the compound results in increased secretion of IL1B protein] (PMID 19782127)
- pyrazolanthrone inhibits the reaction [the compound results in increased secretion of IL1B protein] (PMID 19782127)
- 2-(2-amino-3-methoxyphenyl)-4H-1-benzopyran-4-one inhibits the reaction [the compound results in increased secretion of IL6 protein] (PMID 19782127)
- 4-(4-fluorophenyl)-2-(4-hydroxyphenyl)-5-(4-pyridyl)imidazole inhibits the reaction [the compound results in increased secretion of IL6 protein] (PMID 19782127)
- Curcumin inhibits the reaction [the compound results in increased secretion of IL6 protein] (PMID 19782127)
- prolinedithiocarbamate inhibits the reaction [the compound results in increased secretion of IL6 protein] (PMID 19782127)
- pyrazolanthrone inhibits the reaction [the compound results in increased secretion of IL6 protein] (PMID 19782127)
- Rotenone promotes the reaction [the compound results in increased expression of ITGAM protein] (PMID 28283350)

Effects on cell and tissue processes:
- ITGAM protein promotes the reaction [[Rotenone co-treated with the compound] results in increased establishment of protein localization to membrane], in Neuroglia, Cells, Cultured (PMID 28283350)
- [ITGAM protein promotes the reaction [[Rotenone co-treated with the compound] results in increased establishment of protein localization to membrane]] which affects the localization of NCF1 protein, in Neuroglia, Cells, Cultured (PMID 28283350)
- the compound affects glutathione biosynthetic process, in Lung (PMID 23065132)
- Rotenone promotes the reaction [the compound results in increased positive regulation of microglial cell activation], in Neuroglia, Cells, Cultured (PMID 28283350)
- the compound results in increased positive regulation of microglial cell activation, in Neuroglia, Cells, Cultured (PMID 28283350)
- acetovanillone inhibits the reaction [[Rotenone co-treated with the compound] results in increased positive regulation of neuron death], in Dopaminergic Neurons, Cells, Cultured (PMID 28283350)
- diphenyleneiodonium inhibits the reaction [[Rotenone co-treated with the compound] results in increased positive regulation of neuron death], in Dopaminergic Neurons, Cells, Cultured (PMID 28283350)
- ITGAM protein promotes the reaction [[Rotenone co-treated with the compound] results in increased positive regulation of neuron death], in Dopaminergic Neurons, Cells, Cultured (PMID 28283350)
- [Rotenone co-treated with the compound] results in increased positive regulation of neuron death, in Dopaminergic Neurons, Cells, Cultured (PMID 28283350)
- Rotenone promotes the reaction [the compound results in increased positive regulation of neuron death], in Dopaminergic Neurons, Cells, Cultured (PMID 28283350)
- the compound promotes the reaction [Rotenone results in increased positive regulation of neuron death], in Dopaminergic Neurons, Cells, Cultured (PMID 28283350)
- the compound results in increased positive regulation of neuron death, in Dopaminergic Neurons, Cells, Cultured (PMID 28283350)
- the compound affects regulation of metabolic process, in Serum (PMID 31437482)
- [the compound affects regulation of metabolic process] which results in decreased abundance of 11-hydroxyprogesterone, in Serum (PMID 31437482)
- [the compound affects regulation of metabolic process] which results in decreased abundance of 14,15-dihydroxyeicosatrienoic acid, in Serum (PMID 31437482)
- [the compound affects regulation of metabolic process] which results in decreased abundance of 15-deoxy-delta(12,14)-prostaglandin J2, in Serum (PMID 31437482)
- [the compound affects regulation of metabolic process] which results in decreased abundance of 2-Methoxyestradiol metabolite, in Serum (PMID 31437482)
- [the compound affects regulation of metabolic process] which results in decreased abundance of Androsterone, in Serum (PMID 31437482)
- [the compound affects regulation of metabolic process] which results in decreased abundance of Dinoprostone, in Serum (PMID 31437482)
- [the compound affects regulation of metabolic process] which results in decreased abundance of Estradiol, in Serum (PMID 31437482)
- [the compound affects regulation of metabolic process] which results in decreased abundance of Glycocholic Acid, in Serum (PMID 31437482)
- [the compound affects regulation of metabolic process] which results in decreased abundance of Glycodeoxycholic Acid, in Serum (PMID 31437482)
- [the compound affects regulation of metabolic process] which results in decreased abundance of Taurolithocholic Acid, in Serum (PMID 31437482)
- [the compound affects regulation of metabolic process] which results in decreased abundance of Tretinoin, in Serum (PMID 31437482)
- [the compound affects regulation of metabolic process] which results in decreased abundance of xanthurenic acid, in Serum (PMID 31437482)
- [the compound affects regulation of metabolic process] which results in increased abundance of 1-palmitoyl-2-lysophosphatidylcholine, in Serum (PMID 31437482)
- [the compound affects regulation of metabolic process] which results in increased abundance of 6-Ketoprostaglandin F1 alpha, in Serum (PMID 31437482)
- [the compound affects regulation of metabolic process] which results in increased abundance of Chenodeoxycholic Acid, in Serum (PMID 31437482)
- [the compound affects regulation of metabolic process] which results in increased abundance of Cortodoxone, in Serum (PMID 31437482)
- [the compound affects regulation of metabolic process] which results in increased abundance of Dinoprost, in Serum (PMID 31437482)
- [the compound affects regulation of metabolic process] which results in increased abundance of Docosahexaenoic Acids, in Serum (PMID 31437482)
- [the compound affects regulation of metabolic process] which results in increased abundance of glycolithocholic acid, in Serum (PMID 31437482)
- [the compound affects regulation of metabolic process] which results in increased abundance of Hydrocortisone, in Serum (PMID 31437482)
- [the compound affects regulation of metabolic process] which results in increased abundance of Leukotriene D4, in Serum (PMID 31437482)
- [the compound affects regulation of metabolic process] which results in increased abundance of Phytic Acid, in Serum (PMID 31437482)
- [the compound affects regulation of metabolic process] which results in increased abundance of Pregnenolone, in Serum (PMID 31437482)
- [the compound affects regulation of metabolic process] which results in increased abundance of sphingosine 1-phosphate, in Serum (PMID 31437482)
- [the compound affects regulation of metabolic process] which results in increased abundance of Taurocholic Acid, in Serum (PMID 31437482)
- [the compound affects regulation of metabolic process] which results in increased abundance of Urobilinogen, in Serum (PMID 31437482)

Compound: Soot (MeSH D053260)
